IGLV1-40 (Homo sapiens): relations recorded in Comparative Toxicogenomics Database

IGLV1-40 is affected by perfluorooctanoic acid [PMID 36326898].